IL7: innate immunity interactions
Curated in InnateDB. Organism: Homo sapiens.

Complex of 3 interactors (physical association). coimmunoprecipitation, kidney, PMID 8266077
IL7 interacts with IRF1 (transcriptional regulation; IL7 dna). electrophoretic mobility supershift assay, epithelial cell, colonic adenocarcinoma cell line, PMID 15226432; chromatin immunoprecipitation assays, epithelial cell, colorectal adenocarcinoma cell line, PMID 15226432
IL7 interacts with IRF2 (transcriptional regulation; IL7 dna). electrophoretic mobility supershift assay, epithelial cell, colonic adenocarcinoma cell line, PMID 15226432; chromatin immunoprecipitation assays, epithelial cell, colorectal adenocarcinoma cell line, PMID 15226432
IL7R interacts with IL7 (physical association). protein cross-linking with a bifunctional reagent, kidney, PMID 8266077